Phospholipid metabolism in Ehrlichia sennetsu (strain ATCC VR-367 / Miyayama) (Neorickettsia sennetsu)

Class: Lipid metabolism

Member: Phosphate acyltransferase, gene plsX (NSE_0632), UniProt Q2GDD6, EC 2.3.1.274
  a fatty acyl-[ACP] + phosphate = an acyl phosphate + holo-[ACP] [RHEA:42292]
  Location: Cytoplasm
  Evidence for the pathway: by sequence model
Member: Glycerol-3-phosphate acyltransferase, gene plsY (NSE_0738), UniProt Q2GD32, EC 2.3.1.275
  an acyl phosphate + sn-glycerol 3-phosphate = a 1-acyl-sn-glycero-3-phosphate + phosphate [RHEA:34075]
  Location: Cell inner membrane; Multi-pass membrane protein
  Evidence for the pathway: by sequence model
